Schematic showing the proposed sites of RA action in lung development
Vitamin A in Reproduction and Development. Margaret Clagett-Dame, et al. Nutrients. 2011 Apr;3(4):385-428. PMC3257687, Figure 6

Schematic showing the proposed sites of RA action in lung development. In the developing embryo, RA is needed for primary bud formation (grey oval), but signaling is down-regulated during the time that lung differentiation occurs. A later role for RA in alveolar formation (grey oval) is also proposed. During induction of the lung buds, RA regulates mesodermal Fgf10 levels by negatively regulating Tgfβ and enabling induction of the Wnt pathway by repression of the Dickkopf homolog 1 (Dkk1) known to antagonize Wnt ligand-receptor binding. RA may also influence the response of the foregut endoderm (origin of lung progenitors) to Fgf10. (Adapted from []).

Automatic matches of the figure's words to Homo sapiens gene names (unchecked): FGF10, WNT8B, WNT8A, WNT7A, WNT5B, WNT10A, WNT7B, WNT9A, WNT5A, DKK1, WNT9B, WNT10B, WNT2B, WNT6, TGFB3, TGFB1, WNT3A, TGFB2, WNT11, WNT2, WNT16, WNT1, WNT4, WNT3
